Organism: Streptococcus pneumoniae (strain JJA)

Sub-pathway: L-glutamate 5-semialdehyde from L-glutamate
Step 1 of 2: Glutamate 5-kinase, gene proB (SPJ_0871), UniProt C1CDS8, EC 2.7.2.11
  L-glutamate + ATP = L-glutamyl 5-phosphate + ADP [RHEA:14877]
  Location: Cytoplasm
  Function: Catalyzes the transfer of a phosphate group to glutamate to form L-glutamate 5-phosphate.
  Evidence for the pathway: by sequence model
Step 2 of 2: Gamma-glutamyl phosphate reductase, gene proA (SPJ_0872), UniProt C1CDS9, EC 1.2.1.41
  L-glutamate 5-semialdehyde + phosphate + NADP(+) = L-glutamyl 5-phosphate + NADPH + H(+) [RHEA:19541]
  Location: Cytoplasm
  Function: Catalyzes the NADPH-dependent reduction of L-glutamate 5-phosphate into L-glutamate 5-semialdehyde and phosphate. The product spontaneously undergoes cyclization to form 1-pyrroline-5-carboxylate.
  Evidence for the pathway: by sequence model

Pathway: L-proline biosynthesis (amino-acid biosynthesis) in Streptococcus pneumoniae (strain JJA).
